Cycloheximide
Rattus, Comparative Toxicogenomics Database, MeSH D003513

Interactions in context:
- Cycloheximide inhibits the reaction [Thiazolidinediones results in increased expression of UCP2 mRNA] (PMID 12588051)
